Organism: Homo sapiens

Regulation collected from pathway and interaction resources:
1. hsa-miR-15b targets the mRNA of [this gene product] [miRTarBase; PMID 32606425]
2. hsa-miR-15b-3p targets the mRNA of [this gene product] [miRTarBase; PMID 32606425]

Intercellular roles and location: intracellular

Target: TMLHE
Identifier: Q9NVH6
Protein name: Trimethyllysine dioxygenase, mitochondrial